Pathway figure: Alternative complement pathway and the formation of the C3 convertase
Paper: AMD and the alternative complement pathway: genetics and functional implications. Perciliz L. Tan, et al. Hum Genomics. 2016;10:23. PMC4915094, F2
Candidate Mus musculus genes, from OCR of the figure and alias matching: Cfh, C3, mc

Caption: The alternative complement pathway and the formation of the C3 convertase. In the AP, the generation of C3b can occur by either spontaneous hydrolysis of C3 (“tick-over” allowing for continuous low-level activation) or by plasma proteolytic cleavage all allowing for immediate C3b deposition. C3b forms the C3 convertase upon binding to FB and cleavage by FD resulting in an amplification loop producing additional C3b to stimulate a large immune response. C3b additionally binds to the C3 convertase leading to the formation of the C5 convertase initiating the terminal pathway and the establishment of the MAC. This figure was prepared using Servier Medical Art (http://www.servier.com/Powerpoint-image-bank)
